# monoamide of a dicarboxylic acid amidohydrolase
KEGG reaction R03804

Equation
Monoamide of dicarboxylate + H2O <=> Dicarboxylate + Ammonia

Compounds
- H2O (C00001, H2O)
- Ammonia (C00014, NH3)
- Dicarboxylate (C02028, C2H2O4(CH2)n)
- Monoamide of dicarboxylate (C04131, C2H3NO3(CH2)n)

Substrate-product pairs
- Dicarboxylate / Monoamide of dicarboxylate (RC00010)

Enzymes
- omega-amidase (EC 3.5.1.3)

Cross-references
- RHEA: 11719
